Reaction: Na(+) [side 1] + L-cysteine [side 2] + L-methionine [side 1] = Na(+) [side 2] + L-cysteine [side 1] + L-methionine [side 2]
Mass and charge balanced. Transport between compartments.

The same reaction in each source database:
- BiGG: L-Methionine [cytosol] + Sodium [cytosol] + L-Cysteine [extracellular] = L-Cysteine [cytosol] + L-Methionine [extracellular] + Sodium [extracellular]
- VMH: Sodium [extracellular] + L-cysteine [cytosol] + L-methionine [extracellular] => Sodium [cytosol] + L-cysteine [extracellular] + L-methionine [cytosol]

Names: Y+LAT2 Utilized transport

Source identifiers: BiGG r1739, VMH r1739
MetaNetX MNXR105666
